GDP-D-rhamnose biosynthesis

Source: MetaCyc pathway diagram

Identifier: GDPRHAMSYN-PWY

Processes:
1. GDP-α-D-mannose => GDP-4-dehydro-α-D-rhamnose + H2O
   catalysed by: CanM; Gmd (needs or is activated by NADP+, Ca2+, Mg2+) (inhibited by p-chloromercuriphenylsulfonate, GDP-α-D-glucose, GDP-L-fucose); GDP-mannose 4,6-dehydratase; Gmd; RfbD
2. GDP-4-dehydro-α-D-rhamnose + H+ + NAD(P)H => GDP-α-D-rhamnose + NAD(P)+
   catalysed by: Rmd
